Subunit: MGME1
Organism: Homo sapiens

Complexes listed under this subunit:
- MGME1 x4 [PDB; PDB:5zyu, PDB:8xa9, PDB:5zyt]